MNXR198288: S-adenosyl-L-methionine:8-amino-7-oxononanoate aminotransferase

Reaction: (7R,8S)-7,8-diammoniononanoate (MNXM1140) + S-adenosyl-4-methylsulfanyl-2-oxobutanoate (MNXM733832) = S-adenosyl-L-methionine (MNXM1363767) + (8S)-8-amino-7-oxononanoate (MNXM726864)
Mass and charge balanced.
EC numbers: 2.6.1.62 (adenosylmethionine--8-amino-7-oxononanoate transaminase)

The same reaction in each source database:
- KEGG R03231 (S-adenosyl-L-methionine:8-amino-7-oxononanoate aminotransferase): S-Adenosyl-L-methionine + 8-Amino-7-oxononanoate <=> S-Adenosyl-4-methylthio-2-oxobutanoate + 7,8-Diaminononanoate
- MetaCyc DAPASYN-RXN: S-adenosyl-L-methionine + (8S)-8-amino-7-oxononanoate <=> S-adenosyl-4-methylsulfanyl-2-oxobutanoate + (7R,8S)-diaminononanoate
- Rhea 16861: (8S)-8-amino-7-oxononanoate + S-adenosyl-L-methionine = S-adenosyl-4-methylsulfanyl-2-oxobutanoate + (7R,8S)-7,8-diammoniononanoate
- ModelSEED rxn02312 (S-Adenosyl-L-methionine:8-amino-7-oxononanoate aminotransferase; 7,8-diaminonanoate transaminase; 7,8-diaminononanoate transaminase; 7,8-diaminopelargonic acid aminotransferase; 7-keto-8-aminopelargonic acid; 7-keto-8-aminopelargonic acid aminotransferase; DAPA aminotransferase; DAPA transaminase; R03231; S-adenosyl-L-methionine:8-amino-7-oxononanoate aminotransferase; adenosylmethionine--8-amino-7-oxononanoate aminotransferase; adenosylmethionine-8-amino-7-oxononanoate transaminase; adenosylmethionine-8-amino-7-oxononanoatetransaminase; diaminopelargonate synthase): S-Adenosyl-L-methionine + 8-Amino-7-oxononanoate = 7-8-Diaminononanoate + S-Adenosyl-4-methylthio-2-oxobutanoate
- ModelSEED rxn27779 (DAPASYN-RXN.m; 7,8-diaminonanoate transaminase; 7,8-diaminononanoate transaminase; 7,8-diaminopelargonic acid aminotransferase; 7-keto-8-aminopelargonic acid; 7-keto-8-aminopelargonic acid aminotransferase; DAPA aminotransferase; DAPA transaminase; S-Adenosyl-L-methionine:8-amino-7-oxononanoate aminotransferase; S-adenosyl-L-methionine:8-amino-7-oxononanoate aminotransferase; adenosylmethionine--8-amino-7-oxononanoate aminotransferase; adenosylmethionine-8-amino-7-oxononanoate transaminase; adenosylmethionine-8-amino-7-oxononanoatetransaminase; diaminopelargonate synthase): S-Adenosyl-L-methionine + 8-Amino-7-oxononanoate = 7-8-Diaminononanoate + S-Adenosyl-4-methylthio-2-oxobutanoate
